taurochenodeoxycholate 6alpha-hydroxylase
KEGG ortholog K18228
Symbol: CYP4A21
EC: 1.14.14.57
